Type: natural product

Targets:
BB1 receptor [Nmbr] (antagonist; pKi 5.2; rat; PMID 7646517)
BB2 receptor [Grpr] (antagonist; pIC50 6.5; mouse; PMID 7646517)

Ligand: kuwanon H